Possible Homo sapiens genes, matched automatically to the figure's text: TRADD, TRAF2, FADD, ITCH, BAX, XIAP

Caption: Signaling pathways of TNFα-induced hepatocyte death. After binding of TNFα to TNF-R1, complexes I and II are formed. As the amount of caspase-8 activation in complex II is not sufficient to induce cell death of hepatocytes, activation of the mitochondrial apoptotic pathway is essential. Activated caspase-8 initiates the mitochondrial apoptotic pathway by cleaving Bid to tBid. In addition, JNK can also activate the mitochondrial apoptotic pathway though modulation of Bcl-2 family members or degradation of c-FLIP. These pathways cooperate to induce cell death, while NF-κB and p38 inhibit TNFα-induced hepatocyte death by suppressing JNK activation through various mechanisms.
Paper: Molecular Mechanisms of Liver Injury and Hepatocarcinogenesis: Focusing on the Role of Stress-Activated MAPK. Hayato Nakagawa, et al. Patholog Res Int. 2012;2012:172894. PMC3361329, F2
Pathway figure: Signaling pathways of TNFAlpha-induced hepatocyte death
